EC 1.1.1.311: (S)-1-phenylethanol dehydrogenase

Other names: PED
Class: Oxidoreductases (EC 1.-.-.-) > Acting on the CH-OH group of donors (EC 1.1.-.-) > With NAD(+) or NADP(+) as acceptor (EC 1.1.1.-)
Reaction catalysed:
- (S)-1-phenylethanol + NAD(+) = acetophenone + NADH + H(+)
Rhea reactions: (S)-1-phenylethanol + NAD(+) = acetophenone + NADH + H(+) (RHEA:28198)
Comments:
- The enzyme is involved in degradation of ethylbenzene.

Swiss-Prot proteins (1 in 1 organisms):
- Aromatoleum aromaticum (strain DSM 19018 / LMG 30748 / EbN1) (Azoarcus sp. (strain EbN1)): ped (Q5P5I4)
